# Lipa, lysosomal acid lipase A (Mus musculus)

Lipid-related gene in the LIPID MAPS Proteome Database (LMP000018). Gene ID 16889. UniProt Q3TEL5.

Synonyms: AA960673; Lal; Lip-1; Lip1
Map Location: 19 C1 19
Similarity: Belongs to the AB hydrolase superfamily. Lipase family.
GO function: hydrolase activity, acting on ester bonds (IEA)
GO process: cell morphogenesis (IMP); cell proliferation (IMP); cytokine production (IMP); homeostasis of number of cells within a tissue (IMP); inflammatory response (IMP); lipid catabolic process (IEA); lung development (IMP); tissue remodeling (IMP)
Domains: Alpha/Beta hydrolase fold; Alpha/beta hydrolase fold-1; Lipase, eukaryotic; Partial AB-hydrolase lipase domain